GAPVD1 (Homo sapiens): relations recorded in Comparative Toxicogenomics Database
This database curates links between chemicals and genes. Its gene-to-gene pairs are inferred by rule, often only because both genes are linked to the same chemical, so the cited papers may not show a direct effect.

GAPVD1 has its state changed by AQP7 [PMID 11972053, 32406909]; AQP9 [PMID 11972053, 19341753, 32406909]; AS3MT [PMID 28537708, 32406909]; CTSL [PMID 23968587, 32406909]; GSTO1 [PMID 16930657, 32406909]; OGA; PNP [PMID 12928150, 19248796, 32406909]; SLCO1B1 [PMID 16479312, 32406909].
GAPVD1 is affected by 2,2',4,4'-Tetrabromodiphenyl ether [PMID 31675489]; Aflatoxin B2 alpha [PMID 30157460]; FR900359 [PMID 37730182]; Lactic Acid [PMID 30851411]; Resveratrol [PMID 23557933]; acrolein [PMID 32699268]; alpha-pinene [PMID 32699268]; arsenite(3-) [PMID 32406909]; atrazine [PMID 22378314, 25929836]; benzo[a]pyrene [PMID 30157460]; benzo[a]pyrene diol epoxide I [PMID 19150397, 20018196]; benzo[e]pyrene [PMID 30157460]; bisphenol A [PMID 31675489, 37567409]; caffeine [PMID 35688186]; diethylstilbestrol [PMID 36621641]; enzyme inhibitor [PMID 23301498]; gold molecular entity [PMID 34973136]; ivermectin [PMID 32959892]; methapyrilene [PMID 30157460]; methotrexate [PMID 24449571]; ozone [PMID 32699268]; quercetin [PMID 35688186]; ribonucleotide; sodium arsenite [PMID 28589171]; thimerosal [PMID 27188386].
GAPVD1 is affected by trichostatin A [PMID 28542535]; valproic acid [PMID 22083351, 29154799]; volatile organic compound [PMID 32699268]; vorinostat [PMID 27188386].
GAPVD1 is in a complex with G3BP1.